Pathway: L-valine biosynthesis
Organism: Pseudomonas putida (strain GB-1)

Class: Amino-acid biosynthesis

Sub-pathway: L-valine from pyruvate
Step 2 of 4: Ketol-acid reductoisomerase (NADP(+)), gene ilvC (PputGB1_4676), UniProt B0KHU2, EC 1.1.1.86
  (2R)-2,3-dihydroxy-3-methylbutanoate + NADP(+) = (2S)-2-acetolactate + NADPH + H(+) [RHEA:22068]
  (2R,3R)-2,3-dihydroxy-3-methylpentanoate + NADP(+) = (S)-2-ethyl-2-hydroxy-3-oxobutanoate + NADPH + H(+) [RHEA:13493]
  Cofactors: Mg(2+)
  Function: Involved in the biosynthesis of branched-chain amino acids (BCAA). Catalyzes an alkyl-migration followed by a ketol-acid reduction of (S)-2-acetolactate (S2AL) to yield (R)-2,3-dihydroxy-isovalerate. In the isomerase reaction, S2AL is rearranged via a Mg-dependent methyl migration to produce 3-hydroxy-3-methyl-2-ketobutyrate (HMKB). In the reductase reaction, this 2-ketoacid undergoes a metal-dependent reduction by NADPH to yield (R)-2,3-dihydroxy-isovalerate.
  Evidence for the pathway: by sequence model
Step 3 of 4: Dihydroxy-acid dehydratase, gene ilvD (PputGB1_5178), UniProt B0KN82, EC 4.2.1.9
  (2R)-2,3-dihydroxy-3-methylbutanoate => 3-methyl-2-oxobutanoate + H2O [RHEA:24809]
  (2R,3R)-2,3-dihydroxy-3-methylpentanoate => (S)-3-methyl-2-oxopentanoate + H2O [RHEA:27694]
  Cofactors: [2Fe-2S] cluster, Mg(2+)
  Evidence for the pathway: by sequence model
